Control of apoptosis pathways by HTLV-1 Tax
HTLV-1 Tax Tug-of-War: Cellular Senescence and Death or Cellular Transformation. Marcia Bellon, et al. Pathogens. 2024 Jan;13(1). PMC10820833, F1

Control of apoptosis pathways by HTLV-1 Tax. Tax-mediated activation of the IKK complex results in IκB degradation and nuclear translocation of RelA/p65 to activate the expression of pro-survival genes. Increased expression of survivin and IAPs (inhibitors of apoptosis) efficiently inhibits caspases while cFLIP inhibits death receptor FAS/FASL signaling. In addition, BclxL can translocate to the mitochondria where it blocks Bax- and Bak-mediated release of cytochrome C and activation of caspases. Activation of NF-κB is also associated with the release of cytokines resulting in an autocrine/paracrine activation loop engaging receptor tyrosine kinase and activation of the JAK/STAT pathway. Tax also prevents pro-apoptotic functions of p53

Candidate Homo sapiens genes, from OCR of the figure and alias matching: CNTN2, CHUK, IKBKB, IKBKG, IKBKE, TBK1, AKT1, AKT2, AKT3, CD40, ARHGEF7, ASCC1, H3P40, RELA, SYT1, GORASP1, WNK1, CASP1, CASP2, CASP4, CASP5, CASP6, CASP8, CASP9, CASP10, CASP12, CASP14, CASP3, CASP7, BAX, BAK1, FAS, FASN, FASLG
